MNXR120450: reaction in the MetaNetX namespace

Reaction: 8-O-methyl-13-carboxynorjavanicin = 8-O-methylfusarubinaldehyde
Not balanced or not checked.
Compounds:
- 8-O-methyl-13-carboxynorjavanicin (MNXM163699; metacycM:CPD-18190), C16H13O8, charge -1, SMILES COC1=CC(OC)=C(O)C2=C1C(=O)C(C(=O)[O-])=C(CC(C)=O)C2=O
- 8-O-methylfusarubinaldehyde (MNXM163701; metacycM:CPD-18182), C16H16O5, charge 0, SMILES COC1=CC2=C(C(OC)=C1)C(O)=C(C=O)C(CC(C)=O)=C2

The same reaction in each source database:
- MetaCyc RXN-16864: 8-O-methylfusarubinaldehyde => 8-O-methyl-13-carboxynorjavanicin
- ModelSEED rxn48003: 8-O-methylfusarubinaldehyde = 8-O-methyl-13-carboxynorjavanicin
